Left side:
- D-valine [D-valine zwitterion]: CHEBI:74338; formula C5H11NO2, charge 0; SMILES CC(C)[C@@H]([NH3+])C(=O)[O-]
- A [hydrogen acceptor]: CHEBI:13193; formula R, charge 0; SMILES *
- H2O [water]: CHEBI:15377; formula H2O, charge 0; SMILES O
Right side:
- 3-methyl-2-oxobutanoate: CHEBI:11851; formula C5H7O3, charge -1; SMILES CC(C)C(=O)C(=O)[O-]
- AH2 [hydrogen donor]: CHEBI:17499; formula H2R, charge 0; SMILES [H]*[H]
- NH4(+) [ammonium]: CHEBI:28938; formula H4N, charge 1; SMILES [NH4+]
Reaction SMILES (left to right): CC(C)[C@@H]([NH3+])C(=O)[O-].*.[H]O[H]>>CC(C)C(=O)C(=O)[O-].[H]*[H].[H][N+]([H])([H])[H]
Status: approved, chemically balanced.

Literature: PMID:3101751

These participants make up RHEA:37219: D-valine + A + H2O = 3-methyl-2-oxobutanoate + AH2 + NH4(+)
Gene Ontology function: GO:0008718 D-amino-acid dehydrogenase activity
Specific form of: a D-alpha-amino acid + A + H2O = a 2-oxocarboxylate + AH2 + NH4(+) (RHEA:18125)
